monoterpene epsilon-lactone hydrolase
Rhea reaction RHEA:32591

Enzyme classification: EC 3.1.1.83, monoterpene epsilon-lactone hydrolase
Equation: (4R,7S)-7-isopropyl-4-methyloxepan-2-one + H2O = (3R,6S)-6-hydroxy-3,7-dimethyloctanoate + H(+)
Left side:
- (4R,7S)-7-isopropyl-4-methyloxepan-2-one: CHEBI:50250; formula C10H18O2, charge 0; SMILES CC(C)[C@@H]1CC[C@@H](C)CC(=O)O1
- H2O [water]: CHEBI:15377; formula H2O, charge 0; SMILES O
Right side:
- (3R,6S)-6-hydroxy-3,7-dimethyloctanoate: CHEBI:64221; formula C10H19O3, charge -1; SMILES CC(C)[C@@H](O)CC[C@@H](C)CC(=O)[O-]
- H(+) [hydron]: CHEBI:15378; formula H, charge 1; SMILES [H+]
Reaction SMILES (left to right): CC(C)[C@@H]1CC[C@@H](C)CC(=O)O1.[H]O[H]>>CC(C)[C@@H](O)CC[C@@H](C)CC(=O)[O-].[H+]
Status: approved, chemically balanced.
Specific form of: 7-isopropyl-4-methyloxepan-2-one + H2O = 6-hydroxy-3,7-dimethyloctanoate + H(+) (RHEA:32595)

Literature: PMID:11157238
